L-lactaldehyde degradation (aerobic) (PW002073)

Organism: Escherichia coli K-12 MG1655
Source: ECMDB

Proteins
L-lactate dehydrogenase [cytochrome] (lldD, b3605, P33232); Lactaldehyde dehydrogenase (aldA, b1415, P25553)

Metabolites
Hydrogen ion; L-Lactic acid; Lactaldehyde; NAD; NADH; Pyruvic acid; Water